Automatic matches of the figure's words to Homo sapiens gene names (unchecked): SLC6A7, SULT1A3, SULT1A4, TXN, VAC14, MFN2, DECR1

Caption: A qualitative scheme of the “mono-thiol” reduction pathway of glutathionyl-hemoglobin by the trans-glutathiolation enzyme cascade and final glutathione reduction by the NAD(P)H terminal hydride donor. The values of the normal redox potential for thioredoxin (Trx) and thioredoxin reductase (TrxR) are those reported in [42], and that of glutathione is shown for reference
Paper: Response of Human Red Blood Cells to Acute and Chronic Oxidant Challenge as Observed Through the Glutathione and Glutathionyl-Hemoglobin Redox Pairs In Vitro and In Vivo. Federico Maria Rubino, et al. Molecules. 2026 Mar;31(5). PMC12985627, F11
Pathway figure: Qualitative scheme of the “mono-thiol” reduction pathway of glutathionyl-hemoglobin by the trans-glutathiolation enzyme cascade and final glutathione reduction by the NAD(P)H terminal hydride donor
